C1x-C8x:*-*:C1y+N1x-C8y+N4x; C1y-C8y:*-*:C1a+C1x+C5x-C1a+C8x+C8y
KEGG reaction class RC00123 (atom-type changes at the reaction centre, the different atoms and the matched atoms)

## Substrate-product pairs
Thymine / 5,6-Dihydrothymine
Thymine / (R)-5,6-Dihydrothymine

## Reactions
5,6-Dihydrothymine + NAD+ <=> Thymine + NADH + H+ (R01414)
(R)-5,6-Dihydrothymine + NADP+ <=> Thymine + NADPH + H+ (R01415)
(R)-5,6-Dihydrothymine + NAD+ <=> Thymine + NADH + H+ (R11026)

## Pathways
Pyrimidine metabolism (rn00240)
Metabolic pathways (rn01100)

## Orthologs
dihydropyrimidine dehydrogenase (NADP+) [EC:1.3.1.2] (K00207)
dihydropyrimidine dehydrogenase (NAD+) subunit PreT [EC:1.3.1.1] (K17722)
dihydropyrimidine dehydrogenase (NAD+) subunit PreA [EC:1.3.1.1] (K17723)
